Pathway figure: Fibrous Dysplasia of Bone: Craniofacial and Dental Implications
Paper: Fibrous Dysplasia of Bone: Craniofacial and Dental Implications. Andrea Burke, et al. Oral Dis. ;23(6):697-708. PMC5292317, Figure 1
Candidate Homo sapiens genes, from OCR of the figure and alias matching: ADCY9, ADCY10, ADCY8, ADCY6, ADCY4, ADCY7, ADCY3, ADCY5, ADCY2, ADCY1

Caption: Fibrous dysplasia (FD) results from post-zygotic, activating mutations in the gene GNAS, which encodes for the Gsα subunit of the G protein complex. In FD, a mutated Gsα results in ligand-independent, continuous activation of adenylyl cyclase, resulting in excess production of intracellular cAMP. In bone, this causes proliferation of bone marrow stromal cells, leading to fibrosis, loss of hematopoiesis/marrow adipocytes, and a structurally abnormal matrix.
